Organism: Rattus norvegicus
Source: CORUM 5.0

Subunits:
- Adra2a
- Oprm1

Complex: Adra2a-Oprm1 complex